Organism: Homo sapiens
Source: DisGeNet, disease

Members (2):
- F2, F5

Category: Acute Mesenteric Arterial Thrombosis